Reaction: diphosphate + chlorophyll a2 = H(+) + chlorophyllide a2 + phytyl diphosphate
Mass and charge balanced.
Compounds:
- diphosphate (MNXM11; chebi:33019), HO7P2, charge -3, SMILES [H]OP(=O)([O-])OP(=O)([O-])[O-]
- chlorophyll a2 (MNXM166109; metacycM:CPD-18905), C55H69MgN4O5, charge -1, SMILES C=CC1=C(C)C2=CC3=C(C=C)C(C)=C4C=C5[C@@H](C)[C@H](CCC(=O)OC/C=C(\C)CCC[C@H](C)CCC[C@H](C)CCCC(C)C)C6=N5~[Mg]5(N43)N3C(=CC1=N2~5)C(C)=C1C(=O)[C-](C(=O)OC)C6=C13
- H(+) (MNXM1; mnx:PROTON), H, charge 1, SMILES [H+]
- chlorophyllide a2 (MNXM726241; metacycM:DIVINYLCHLOROPHYLLIDE-A), C35H30MgN4O5, charge -2, SMILES C=CC1=C(C)C2=CC3=C(C=C)C(C)=C4C=C5[C@@H](C)[C@H](CCC(=O)[O-])C6=N5~[Mg]5(N43)N3C(=CC1=N2~5)C(C)=C1C(=O)[C-](C(=O)OC)C6=C13
- phytyl diphosphate (MNXM741281; chebi:75434), C20H39O7P2, charge -3, SMILES C/C(=C\COP(=O)([O-])OP(=O)([O-])[O-])CCC[C@H](C)CCC[C@H](C)CCCC(C)C

The same reaction in each source database:
- MetaCyc: chlorophyllide a2 + phytyl diphosphate + H+ <=> chlorophyll a2 + diphosphate

Names: chlorophyll synthase
EC numbers: 2.5.1.62 (chlorophyll synthase)
Source identifiers: MetaCyc RXN-21286
MetaNetX MNXR193012
